MNXR175352: N-acylsphingosine amidohydrolase

Reaction: Ceramides (MNXM1106783) + H2O (WATER) = sphing-4-enine (MNXM1364421) + Carboxylates (MNXM496984)
Not balanced or not checked.
Compounds:
- Ceramides (MNXM1106783; seedM:cpd26685), C4H7NO3*2, charge 0, SMILES [*]C(=O)N[C@@H](CO)[C@@H]([*])O
- H2O (WATER; mnx:WATER), H2O, charge 0, SMILES [H]O[H]
- sphing-4-enine (MNXM1364421; chebi:57756), C18H38NO2, charge 1, SMILES CCCCCCCCCCCCC/C=C/[C@@H](O)[C@@H]([NH3+])CO
- Carboxylates (MNXM496984; seedM:cpd26675), CHO2*, charge 0, SMILES [*]C(=O)O[H]
EC numbers: 3.5.1.23 (ceramidase)

The same reaction in each source database:
- ModelSEED rxn19281 (N-acylsphingosine amidohydrolase; CERAMIDASE-RXN.c; acylsphingosine deacylase; ceramidase; glycosphingolipid ceramide deacylase): H2O + Ceramides = Sphingoid + Carboxylates
